tyrosine N-monooxygenase
KEGG ortholog K13027
Symbol: CYP79A1
EC: 1.14.14.36

Reactions catalysed
* L-Tyrosine + Oxygen + [Reduced NADPH---hemoprotein reductase] <=> N-Hydroxy-L-tyrosine + [Oxidized NADPH---hemoprotein reductase] + H2O (R00730)
* N-Hydroxy-L-tyrosine + Oxygen + [Reduced NADPH---hemoprotein reductase] <=> N,N-Dihydroxy-L-tyrosine + [Oxidized NADPH---hemoprotein reductase] + H2O (R04460)
* N,N-Dihydroxy-L-tyrosine <=> (E)-4-Hydroxyphenylacetaldehyde oxime + CO2 + H2O (R07190)
* L-Tyrosine + 2 Oxygen + 2 [Reduced NADPH---hemoprotein reductase] <=> (E)-4-Hydroxyphenylacetaldehyde oxime + 2 [Oxidized NADPH---hemoprotein reductase] + 3 H2O + CO2 (R10671)
* N-Hydroxy-L-tyrosine + Oxygen + NADPH + H+ <=> (Z)-4-Hydroxyphenylacetaldehyde oxime + CO2 + NADP+ + 2 H2O (R06585)

Pathways
* Cyanoamino acid metabolism (map00460)
* Glucosinolate biosynthesis (map00966)
* Metabolic pathways (map01100)
* Biosynthesis of secondary metabolites (map01110)
* 2-Oxocarboxylic acid metabolism (map01210)

Modules
* Cyanogenic glycoside biosynthesis, tyrosine => dhurrin (M00369)

Functional classification
* KEGG Orthology (KO) > Brite Hierarchies > Protein families: metabolism > Cytochrome P450
* Enzymes > 1. Oxidoreductases > 1.14  Acting on paired donors, with incorporation or reduction of molecular oxygen > 1.14.14  With reduced flavin or flavoprotein as one donor, and incorporation of one atom of oxygen into the other donor > 1.14.14.36  tyrosine N-monooxygenase
* Cytochrome P450 > Cytochrome P450, plant type > CYP79 family

Cross-references
* GO: 0050370

References
* Koch BM et al. The primary sequence of cytochrome P450tyr, the multifunctional N-hydroxylase catalyzing the conversion of L-tyrosine to p-hydroxyphenylacetaldehyde oxime in the biosynthesis of the cyanogenic glucoside dhurrin in Sorghum bicolor (L.) Moench. Arch Biochem Biophys 323:177-86 (1995) PMID:7487064
